Organism: Escherichia coli str. K-12 substr. MG1655
Source: Abasy Atlas

Activated targets (3):
- allE (b0515), S-ureidoglycine aminohydrolase: weak evidence
- allD (b0517), ureidoglycolate dehydrogenase: weak evidence
- allC (b0516), allantoate amidohydrolase monomer: weak evidence

Regulon: allS regulon
Regulator gene: b0504, DNA-binding transcriptional activator AllS
